Relations of Homo sapiens UGT8 in Recon X, through Pathway Commons
Pathway Commons derived these pairs by rule from the database's reactions. Any PMIDs belong to those reactions, and may not test the pair.

UGT8 catalyses a step that follows the step catalysed by CERT1 [PMID 423891, 9125199, 12803919, 14685229, 15596449, 15907394].
UGT8 controls consumption of N-acylsphingosine [PMID 423891, 9125199]; UDP-D-galactose(2-) [PMID 423891, 9125199].
UGT8 controls production of N-acyl-beta-D-galactosylsphingosine [PMID 423891, 9125199]; UDP(3-) [PMID 423891, 9125199, 25519837].